Relations of Homo sapiens LAMA1 in Comparative Toxicogenomics Database, through Pathway Commons
Gene-to-gene relations here were derived automatically, often by joining two papers through a shared chemical. They need not mean that one gene acts on the other.

LAMA1 has its expression controlled by DDIT3 [PMID 38282657]; INS [PMID 28628672]; MEG8 [PMID 38282657]; TGFB1 [PMID 30165855, 38282657].
LAMA1 is affected by 17beta-estradiol [PMID 30165855]; 17beta-hydroxy-5alpha-androstan-3-one [PMID 29581250]; 3-isobutyl-1-methyl-7H-xanthine [PMID 28628672]; 5-aza-2'-deoxycytidine [PMID 21095227]; Aflatoxin B2 alpha [PMID 30157460]; Arsenic [PMID 32525701]; CGP 52608 [PMID 28238834]; Copper [PMID 30911355]; MeIQx [PMID 20816883]; N(alpha)-methyl-L-tryptophan [PMID 31054353]; Nor-9-carboxy-delta9-THC [PMID 30521419]; aconitic acid [PMID 38282657]; acrylamide [PMID 32763439]; aflatoxin B1 [PMID 30157460]; aflatoxin M1 [PMID 30928695]; aldehyde [PMID 25014914]; all-trans-retinoic acid [PMID 17138961, 23724009]; arsenite(3-) [PMID 23974009]; azaspiracid [PMID 28939011]; benzo[a]pyrene [PMID 27901495, 32234424]; bis(2-chloroethyl) sulfide [PMID 18342354]; bisphenol A [PMID 27685785, 28628672, 29275510, 33221593, 37567409]; bisphenol F [PMID 28628672]; butanal [PMID 26079696]; cadmium atom [PMID 21120746].
LAMA1 is affected by cadmium dichloride [PMID 25596134]; cannabidiol [PMID 36519830]; chelator [PMID 30911355]; cyclosporin A [PMID 20106945]; dexamethasone [PMID 28628672]; dinophysistoxin 1 [PMID 28939011]; dioxygen [PMID 25596134]; doxorubicin [PMID 30031762]; genistein [PMID 22228119, 32186404]; gold molecular entity [PMID 34973136]; indometacin [PMID 28628672]; paracetamol [PMID 29067470]; pentanal [PMID 26079696]; polychlorobiphenyl [PMID 21334430]; propanal [PMID 26079696]; quercetin [PMID 19207037]; sodium arsenite [PMID 22714537, 29301061, 32844245]; sulforaphane [PMID 31838189]; sunitinib [PMID 31533062]; thapsigargin [PMID 22378314]; triclosan [PMID 30510588]; tunicamycin [PMID 22378314]; valproic acid [PMID 29154799]; zoledronic acid [PMID 24714768, 25596134].
LAMA1 is in a complex with RORA.